RHEA:20928: protein dithiol:quinone oxidoreductase DsbB

Enzyme classification: EC 1.8.5.9, protein dithiol:quinone oxidoreductase DsbB
Equation: [DsbA protein]-dithiol + a quinone = [DsbA protein]-disulfide + a quinol
Participants:
- [DsbA protein]-dithiol: GENERIC:15884; reactive part L-cysteine residue (CHEBI:29950, position C1); reactive part L-cysteine residue (CHEBI:29950, position C2)
- a quinone [1,4-benzoquinones]: CHEBI:132124; formula C6O2R4, charge 0; SMILES [1*]C1=C([2*])C(=O)C([3*])=C([4*])C1=O
- [DsbA protein]-disulfide: GENERIC:15885; reactive part L-cystine residue (CHEBI:50058)
- a quinol [hydroquinones]: CHEBI:24646; formula C6H2O2R4, charge 0; SMILES [1*]c1c([2*])c(O)c([3*])c([4*])c1O
Reaction SMILES (left to right): *N[C@@H](CS)C(*)=O.*N[C@@H](CS)C(*)=O.[1*]C1=C([2*])C(=O)C([3*])=C([4*])C1=O>>*N[C@@H](CSSC[C@H](N*)C(*)=O)C(*)=O.[1*]C1=C(O)C([4*])=C([3*])C(O)=C1[2*]
Status: approved, chemically balanced.
Cross-references: MetaCyc RXN-20159; MetaCyc 2.7.7.28-RXN; KEGG R03149
Comment: Multi-step reaction: RHEA:61604 and RHEA:61608

Literature: PMID:18695247, PMID:7568240, PMID:11967064, PMID:19567379, PMID:7615498, PMID:9140064
